Pentose phosphate metabolism
Homo sapiens pathway, WikiPathways WP134
Classified as: pentose phosphate pathway

Pentose phosphate, phosphogluconate, or hexose monophsphate pathway oxidizes glucose-6-phosphate to fructose-6-phosphate and glyceraldehyde-3-P. NADP+ is the electron acceptor. The pathways yields NADPH as well as 5, 4, and 7 carbon intermediaries for synthesis of nucleotides.

Proteins on this pathway have targeted assays available via the CPTAC Assay Portal

Interactions (the order is not curated; it follows the arrows of the diagram):
1. [Phosphogluconate Pathway] -> Glucose-6-Phosphate (dashed line)
2. Glucose-6-Phosphate => 6-Phosphonoglucono-delta-lactone (catalysed by G6PD)
3. 6-Phosphonoglucono-delta-lactone => 6-Phosphogluconate (catalysed by PGLS)
4. 6-Phosphogluconate => Ribulose-5-Phosphate (catalysed by PGD)
5. Ribulose-5-Phosphate => D-Ribose-5-Phosphate (catalysed by RPIA)
6. Ribulose-5-Phosphate => Xylulose-5-Phosphate (catalysed by RPE)
7. D-Ribose-5-Phosphate -> [Nucleotide Biosynthesis] (dashed line)
8. Xylulose-5-Phosphate => + (Fructose-6-Phosphate, Glyceraldehyde-3-phosphate) (catalysed by TKT)
9. + (Fructose-6-Phosphate, Glyceraldehyde-3-phosphate) -> [Glycolysis/Gluconeogenesis] (dashed line)
10. [Hexose Monophosphosphate Shunt] -> Glucose-6-Phosphate (dashed line)
11. + (Xylulose-5-Phosphate, D-Ribose-5-Phosphate) => + (Sedoheptulose-7-Phosphate, Glyceraldehyde-3-phosphate) (catalysed by TKT)
12. + (Sedoheptulose-7-Phosphate, Glyceraldehyde-3-phosphate) => + (Erythrose-4-Phosphate, Fructose-6-Phosphate) (catalysed by TALDO1)
13. Fructose-6-Phosphate => + (Fructose-6-Phosphate, Glyceraldehyde-3-phosphate) (catalysed by TKT)

Genes and proteins (7): G6PD, PGLS, RPE, TALDO1, RPIA, TKT, PGD

Metabolites: Sedoheptulose-7-Phosphate, Fructose-6-Phosphate, Xylulose-5-Phosphate, Glyceraldehyde-3-phosphate, D-Ribose-5-Phosphate, 6-Phosphogluconate, Erythrose-4-Phosphate, Ribulose-5-Phosphate, Glucose-6-Phosphate, 6-Phosphonoglucono-delta-lactone

Linked pathways: Phosphogluconate Pathway; Nucleotide Biosynthesis; Hexose Monophosphosphate Shunt; Glycolysis/Gluconeogenesis
References:
- D. Voet et al. (1990) Biochemistry 0307-4412(90)90145-E. DOI 10.1016/0307-4412(90)90145-E